CDH6 (cadherin 6, type 2, K-cadherin (fetal kidney))
Signalling relations curated in SPIKE. Organism: Homo sapiens.

- Interacts with: CDH19 (IP) [PMID 16189514]; CDH18 (IP) [PMID 16189514]